EC 3.2.1.24: alpha-mannosidase (BRENDA) (part 1 of 7)
Reaction: 2-O-alpha-D-mannopyranosyl-D-mannopyranose + H2O = 2 alpha-D-mannopyranose
Class: Hydrolases > Glycosylases > Glycosidases, i.e. enzymes that hydrolyse O- and S-glycosyl compounds
Synonyms: More, alpha-D-mannosidase, p-nitrophenyl-alpha-mannosidase, alpha-D-mannopyranosidase, 1,2-alpha-mannosidase, 1,2-alpha-D-mannosidase, exo-alpha-mannosidase, alpha 1,2-mannosidase, Golgi mannosidase IA, acid alpha-mannosidase, neutral alpha-mannosidase, Golgi mannosidase IB, Golgi alpha-mannosidase II, lysosomal alpha-D-mannosidase, mannanase, ER-alpha-mannosidase, alpha-mannosidase C, Alpha mannosidase 6A8B, Alpha-D-mannoside mannohydrolase, AMAN, Laman, Lysosomal acid alpha-mannosidase, alpha-1,2-mannosidase, alpha-mannosidase II, alpha-mannosidase III, TMM, alpha-mannosidase E-II, ManA, alpha1,2-mannosidase, class II alpha-mannosidase, TM1851, alpha-mannosidase IA, alpha-mannosidase I, alpha-mannosidase, alpha-mann, lysosomal alpha-mannosidase, Man2C1, Man2C1 alpha-mannosidase, ER-mannosidase II, neutral/cytosol mannosidase, MGG_00994.6, Man1p, alpha-1,3 mannosidase, GH38 alpha-mannosidase II, GH38 enzyme, SpGH38, alpha-man, acidic alpha-mannosidase, SpGH125, CpGH125, GH38 class II alpha-mannosidase, GH38 alpha-mannosidase, SSO3006, Ssa-man, alpha-1,4 mannosidase, MAN2B1, velmanase alfa

Protein in Homo sapiens: studied in [Porwoll 1999, Liao 1996, Poenaru 1979, Hirani 1979, Orlacchio 2001, Berg 2001, Siriwardena 2005, Fiaux 2005, Sivapriya 2007, Racanicchi 2008, Fiaux 2008, Parnetti 2009, Borgwardt 2013, Lund 2018, Harmatz 2018]; 2 isoforms, alpha-mannosidase A, B [Cheng 1986]; 2 isoforms of neutral alpha-mannosidase [Hultberg 1976]; MAN2C1 (Q9NTJ4) [Suzuki 2006]; MAN2B1 (O00754) (MA2B1_HUMAN) [Pittis 2007]; MAN2B1 (O00754) [Riise Stensland 2012, Paciotti 2017]
Natural substrates and products in Homo sapiens: Man9GlcNAc2 + H2O -> Man5GlcNAc2 + Man6GlcNAc2 + Man7GlcNAc2 + Man8GlcNAc2 + alpha-D-mannopyranose (involved in N-glycan processing to form oligomannosidic glycans during glycoprotein biosynthesis, cleaves three of the four alpha-1,2-mannosidic linkages; product: major product: Man6GlcNAc2) [Porwoll 1999]; alpha-D-mannosidosis fibroblasts + H2O -> Man7-2GlcNAc + ? [Liao 1996]; anomalies of the enzyme system detected in patients with amyotrophic lateral sclerosis could reflect a situation of progressive injury of proteins [Orlacchio 2001]; the enzyme is required in the degradation of the asparagine-linked carbohydrates of glycoproteins. Deficiency of this enzyme leads to the lysosomal storage disorder alpha-mannosidosis [Berg 2001]
Substrates and products in Homo sapiens: 6 pyridylamino-Man9GlcNAc2 + H2O -> pyridylamino-Man8GlcNAc2 + pyridylamino-Man7GlcNAc2 + pyridylamino-Man6GlcNAc2 + pyridylamino-Man5GlcNAc2 + pyridylamino-Man4GlcNAc2 + pyridylamino-Man3GlcNAc2 + 21 alpha-D-mannopyranose [Liao 1996]; p-nitrophenyl-alpha-D-mannopyranoside + H2O -> p-nitrophenol + alpha-D-mannopyranose [Liao 1996]; pyridylamino-Man5GlcNAc + 3 H2O -> pyridylamino-Man2GlcNA + alpha-D-mannopyranose [Liao 1996]; 4-methylumbelliferyl-alpha-D-mannopyranoside + H2O -> 4-methylumbelliferone + alpha-D-mannopyranose [Cheng 1986, Poenaru 1979, Hirani 1979, Hultberg 1976]; methyl-alpha-D-mannopyranoside + H2O -> alpha-D-mannopyranose + methanol [Hultberg 1976]; 4-nitrophenyl-alpha-D-mannoside + H2O -> 4-nitrophenol + alpha-D-mannose (pNP-alpha-Man, used for enzyme activity test) [Suzuki 2006]; mannosyl(5)-N-acetyl-glucosamine-pyridylamino + H2O -> mannosyl(4)-N-acetyl-glucosamine-pyridylamino + mannosyl(3)-N-acetyl-glucosamine-pyridylamino (product: occurrence of mannosyl(4)-N-acetyl-glucosamine-pyridylamino (32%) and mannosyl(3)-N-acetyl-glucosamine-pyridylamino (8.1%) are observed only in the presence of Co2+) [Suzuki 2006]; mannosyl(9)-N-acetyl-glucosamine + 4 H2O -> mannosyl(5)-N-acetyl-glucosamine + 4 alpha-D-mannose (in presence of Co2+) [Suzuki 2006]; mannosyl(9)-N-acetyl-glucosamine + H2O -> mannosyl(8)-N-acetyl-glucosamine + alpha-D-mannose (absence of Co2+) [Suzuki 2006]; 4-methylumbelliferyl-alpha-D-mannopyranoside -> ? [Pittis 2007]; 4-methylumbelliferyl-alpha-D-mannopyranoside + H2O -> 4-methylumbelliferone + D-mannose [Fiaux 2008]; 4-nitrophenyl alpha-D-mannopyranoside + H2O -> 4-nitrophenol + alpha-D-mannopyranose [Riise Stensland 2012]; 4-methylumbelliferyl alpha-D-mannopyranoside + H2O -> 4-methylumbelliferol + alpha-D-mannopyranose [Paciotti 2017]
Metals and ions in Homo sapiens: Co2+ (2-3fold increase of activity for neutral alpha-mannosidases) [Hultberg 1976]; Co2+ (enhances acivity, alpha-mannosidase in absence of Co2+ only converts mannosyl(9)-N-acetyl-glucosamine into mannosyl(8)-N-acetyl-glucosamine, in presence of Co2+, alpha-mannosidase yields mannosyl(5)-N-acetyl-glucosamine) [Suzuki 2006]; Zn2+ (activates) [Paciotti 2017]
Inhibitors (-) in Homo sapiens: 1-deoxymannojirimicin (complete inhibition at 1 mM) [Porwoll 1999]; EDTA (complete inhibition at 20 mM, activity recovered in the presence of Ca2+) [Porwoll 1999]; swainsonine (IC50: 0.00011 mM) [Liao 1996]; Co2+ (10-30% inhibition for acid alpha-mannosidase) [Hultberg 1976]; methyl-alpha-D-mannopyranoside (40-50% inhibition of acid alpha-mannosidase, neutral alpha-mannosidase not affected) [Hultberg 1976]; (1R,6R,7R,8S)-7,8-dihydroxy-5-thia-1-thioniabicyclo[4.3.0]nonane chloride (synthetic inhibitor, selective and potent inhibition at 1 mM, 97% inhibition of the activity of the liver lysosomal fraction at pH 4.0, 100% at pH 6.5) [Siriwardena 2005]; 1-deoxymannojirimycin (61% inhibition of the activity of the liver lysosomal fraction at pH 4.0, 37% at pH 6.5, at 1 mM) [Siriwardena 2005]; 8,8a-di-epi-swainsonine [Siriwardena 2005]; 8a-epi-swainsonine [Siriwardena 2005]; swainsonine (potent inhibition at 1 mM, 100% inhibition of the activity of the liver lysosomal fraction at pH 4.0, 95% at pH 6.5) [Siriwardena 2005]; (2R,3R,4S)-2-[([(1R)-2-hydroxy-1-phenylethyl]amino)methyl]pyrrolidine-3,4-diol (potent and selective inhibition) [Fiaux 2005]; (2R,3R,4S)-2-[([(1S)-2-hydroxy-1-phenylethyl]amino)methyl]pyrrolidine-3,4-diol [Fiaux 2005]; (2S)-2-[([(2R,3S,4S)-3,4-dihydroxypyrrolidin-2-yl]methyl)amino]-2-phenylethyl 2-fluorobenzoate [Fiaux 2005]; (2S)-2-[([(2R,3S,4S)-3,4-dihydroxypyrrolidin-2-yl]methyl)amino]-2-phenylethyl 3-bromobenzoate [Fiaux 2005]; (2S)-2-[([(2R,3S,4S)-3,4-dihydroxypyrrolidin-2-yl]methyl)amino]-2-phenylethyl 4-bromobenzoate [Fiaux 2005]; (2S)-2-[([(2R,3S,4S)-3,4-dihydroxypyrrolidin-2-yl]methyl)amino]-2-phenylethyl 4-fluorobenzoate [Fiaux 2005]; 3-bromo-N-[(2S)-2-[([(2R,3S,4R)-3,4-dihydroxypyrrolidin-2-yl]methyl)amino]-2-phenylethyl]benzamide [Fiaux 2005]; inhibition of growth of glioblastoma and melanoma cells by pyrrolidine-3,4-diol derivatives, overview [Fiaux 2005]; swainsonine (20% inhibition of glioblastoma cell growth at 0.25 mM) [Fiaux 2005]; deoxymannojirimycin (less effective compared with swainsonine, concentration of 100 microM) [Suzuki 2006]; kifunensine (little inhibitory effect, concentration of 10 microM) [Suzuki 2006]; down-regulation of Man2C1 activity by a small interfering RNA drastically change amount and structure of oligosaccharides accumulating in the cytosol, demonstrating that Man2C1 is involved in free oligosaccharide processing in the cytosol [Suzuki 2006]; small interfering RNA (siRNA designed to specifically inhibit Man2C1 gene expression, alpha-mannosidase activity is compromised in siRNA-treated cells. Determination of alteration of siRNA treatment, glycans recovered from membrane glycoproteins are fluorescence-labelled and analysed by HPLC) [Suzuki 2006]
Inhibitors (-) in Homo sapiens: swainsonine (concentration of 100 microM) [Suzuki 2006]; 1,6-dideoxy-1,6-episulfinyl-beta-D-mannose XLM, sulfoxide derivative, thiolevomannosan analog, more potent than kifunensine and deoxymannojirimycin, docking studies with the crystal structure of human alpha-1,2-mannosidase complexed with kifunensine (PDB: 1FO3) as a template [Sivapriya 2007]; 1,6-dideoxy-1,6-episulfonyl-beta-D-mannose NLM, sulfone derivative, thiolevomannosan analog, more potent than kifunensine and deoxymannojirimycin, docking studies with the crystal structure of human alpha-1,2-mannosidase complexed with kifunensine (PDB: 1FO3) as a template [Sivapriya 2007]; 1,6-dideoxy-1,6-epithio-beta-D-mannose thiolevomannosan TLM, docking studies with the crystal structure of human alpha-1,2-mannosidase complexed with kifunensine (PDB: 1FO3) as a template [Sivapriya 2007]; deoxymannojirimycin DMJ 3 [Sivapriya 2007]; kifunensine Kif 2, docking studies with the crystal structure of human alpha-1,2-mannosidase complexed with kifunensine (PDB: 1FO3) as a template [Sivapriya 2007]; inhibitory activity of thiosugar derivatives (thiolevomannosans) is tested against alpha-mannosidase [Sivapriya 2007]; (1S,2R,8R,8aR)-octahydroindolizine-1,2,8-triol [Fiaux 2008]; (2R,3R,4S)-2-([[(1R)-2-hydroxy-1-phenylethyl]amino]methyl)pyrrolidine-3,4-diol [Fiaux 2008]; (3R,4R,5R)-3,4-dihydroxy-5-([[(1R)-2-hydroxy-1-phenylethyl]amino]methyl)-1-methylpyrrolidin-2-one [Fiaux 2008]; (3R,4R,5R)-3,4-dihydroxy-5-([[(1R)-2-hydroxy-1-phenylethyl]amino]methyl)pyrrolidin-2-one [Fiaux 2008]; 1,4-Dideoxy-1,4-imino-D-mannitol [Paciotti 2017]; swainsonine [Paciotti 2017]
Ki in Homo sapiens: 0.02 mM for 8,8a-di-epi-swainsonine (liver lysosomal fraction) [Siriwardena 2005]; 0.75 mM for 8a-epi-swainsonine (liver lysosomal fraction) [Siriwardena 2005]; 0.75 mM for 1-deoxymannojirimycin (pH 5.5, liver lysosomal fraction) [Siriwardena 2005]
IC50 in Homo sapiens: 0.00011 mM for swainsonine (IC50: 0.00011 mM) [Liao 1996]; 0.00001 mM for (1S,2R,8R,8aR)-octahydroindolizine-1,2,8-triol (pH 5.0, 37°C, HCEC cell layer) [Fiaux 2008]; 0.00002 mM for (1S,2R,8R,8aR)-octahydroindolizine-1,2,8-triol (pH 5.0, 37°C, LNZ-308 cell layer) [Fiaux 2008]; 0.00005 mM for (1S,2R,8R,8aR)-octahydroindolizine-1,2,8-triol (pH 5.0, 37°C, LN-18 cell layer) [Fiaux 2008]; 0.0005 mM for (3R,4R,5R)-3,4-dihydroxy-5-([[(1R)-2-hydroxy-1-phenylethyl]amino]methyl)-1-methylpyrrolidin-2-one (pH 5.0, 37°C, HCEC cell layer) [Fiaux 2008]; 0.0005 mM for (3R,4R,5R)-3,4-dihydroxy-5-([[(1R)-2-hydroxy-1-phenylethyl]amino]methyl)-1-methylpyrrolidin-2-one (pH 5.0, 37°C, LNZ-308 cell layer) [Fiaux 2008]; 0.002 mM for (3R,4R,5R)-3,4-dihydroxy-5-([[(1R)-2-hydroxy-1-phenylethyl]amino]methyl)-1-methylpyrrolidin-2-one (pH 5.0, 37°C, LN-18 cell layer) [Fiaux 2008]; 0.025 mM for (2R,3R,4S)-2-([[(1R)-2-hydroxy-1-phenylethyl]amino]methyl)pyrrolidine-3,4-diol (pH 5.0, 37°C, HCEC cell layer) [Fiaux 2008]; 0.05 mM for (2R,3R,4S)-2-([[(1R)-2-hydroxy-1-phenylethyl]amino]methyl)pyrrolidine-3,4-diol (pH 5.0, 37°C, LN-18 cell layer) [Fiaux 2008]; 0.05 mM for (2R,3R,4S)-2-([[(1R)-2-hydroxy-1-phenylethyl]amino]methyl)pyrrolidine-3,4-diol (pH 5.0, 37°C, LNZ-308 cell layer) [Fiaux 2008]; 0.05 mM for (3R,4R,5R)-3,4-dihydroxy-5-([[(1R)-2-hydroxy-1-phenylethyl]amino]methyl)pyrrolidin-2-one (pH 5.0, 37°C, LNZ-308 cell layer) [Fiaux 2008]; 0.075 mM for (3R,4R,5R)-3,4-dihydroxy-5-([[(1R)-2-hydroxy-1-phenylethyl]amino]methyl)pyrrolidin-2-one (pH 5.0, 37°C, HCEC cell layer) [Fiaux 2008]; 0.35 mM for (3R,4R,5R)-3,4-dihydroxy-5-([[(1R)-2-hydroxy-1-phenylethyl]amino]methyl)pyrrolidin-2-one (pH 5.0, 37°C, LN-18 cell layer) [Fiaux 2008]
KM in Homo sapiens: 2.4 mM for p-nitrophenyl-alpha-D-mannopyranoside [Liao 1996]; 0.55 mM for 4-methylumbelliferyl-alpha-D-mannopyranoside (pH 5.0, 37°C, HCEC cell layer) [Fiaux 2008]; 0.65 mM for 4-methylumbelliferyl-alpha-D-mannopyranoside (pH 5.0, 37°C, LNZ-308 cell layer) [Fiaux 2008]; 1.065 mM for 4-methylumbelliferyl-alpha-D-mannopyranoside (pH 5.0, 37°C, LN-18 cell layer) [Fiaux 2008]
Specific activity in Homo sapiens: 0.29 µmol/min/mg [Liao 1996]; 2.5 µmol/min/mg (alpha-mannosidase A) [Cheng 1986]; 4.6 µmol/min/mg (alpha-mannosidase B) [Cheng 1986]; effects of all trans retinoic acid treatment of HL-60 on enzymatic activity of glycohydrolases tested [Racanicchi 2008]
Function in Homo sapiens: malfunction (alpha-mannosidase deficiency causes the rare lysosomal storage disease alpha-mannosidosis leading to intellectual disabilities, facial characteristics and hearing impairment) [Borgwardt 2013]; malfunction (enzyme deficiency leads to alpha-mannosidosis) [Harmatz 2018]
Localisation in Homo sapiens: endoplasmic reticulum [Orlacchio 2001]; Golgi apparatus [Orlacchio 2001]; lysosome [Orlacchio 2001, Berg 2001, Siriwardena 2005, Riise Stensland 2012, Paciotti 2017, Harmatz 2018]; cytosol (examination of subcellular localization of Man2C1, using FLAG-tagging at the N-terminus for detection) [Suzuki 2006]; Golgi apparatus (alpha-D-mannosidase exists in multiple forms, which are detectable in most human tissues) [Racanicchi 2008]; lysosome (alpha-D-mannosidase exists in multiple forms, which are detectable in most human tissues) [Racanicchi 2008]
Source tissue in Homo sapiens: serum [Porwoll 1999, Hultberg 1976]; spleen [Liao 1996]; liver [Cheng 1986, Siriwardena 2005, Paciotti 2017]; erythrocyte (activity 200fold lower than in white blood cells) [Poenaru 1979]; plasma (4 forms of intermediate alpha-mannosidases) [Hirani 1979]; serum (of patients with amyotrophic lateral sclerosis) [Orlacchio 2001]; glioblastoma cell [Fiaux 2005]; melanoma cell [Fiaux 2005]; HEK-293 cell [Suzuki 2006]; granulocyte (In normal granulocytes, specific enzymatic activities for both glycohydrolases (beta-D-hexosaminidase (EC 3.2.1.52) and alpha-D-mannosidase) are significantly lower in comparison with untreated HL-60 cells) [Racanicchi 2008]; HL-60 cell (human promyelocytic leukemia HL-60 cells) [Racanicchi 2008]; HCE cell [Fiaux 2008]; LN-18 cell [Fiaux 2008]; LNZ-308 cell [Fiaux 2008]; fibroblast [Paciotti 2017]; leukocyte [Paciotti 2017]; placenta [Paciotti 2017]
Post-translational modification in Homo sapiens: glycoprotein [Cheng 1986]
Variants in Homo sapiens: DELTAT887 (T887SfsX45, c.2660delC causes a frameshift introducing a premature stop codon (p.T887SfsX45)) [Pittis 2007]; H200N (missense mutantion c.597 C>A. Equal deleterious effect missense mutations indicating disease-causing mutations) [Pittis 2007]; R916S (missense mutantion c.2746 C>A, spatially close to the oldest known inherited alpha mannosidosis mutation p.R750W. Equal deleterious effect missense mutations indicating disease-causing mutations) [Pittis 2007]; A95P (inactive) [Riise Stensland 2012]; C501S (more than 30% of wild type activity) [Riise Stensland 2012]; C501S/R950P (inactive) [Riise Stensland 2012]; C55F (inactive) [Riise Stensland 2012]; D149N (inactive) [Riise Stensland 2012]; D74E (inactive) [Riise Stensland 2012]; F1000S (inactive) [Riise Stensland 2012]; G390C (inactive) [Riise Stensland 2012]; G420V (inactive) [Riise Stensland 2012]; G451C (20-30% of wild type activity) [Riise Stensland 2012]; G800R (inactive) [Riise Stensland 2012]; G800W (inactive) [Riise Stensland 2012]; G891R (inactive) [Riise Stensland 2012]; H200L (more than 30% of wild type activity) [Riise Stensland 2012]; H200N (more than 30% of wild type activity) [Riise Stensland 2012]; H445Y (inactive) [Riise Stensland 2012]; L352P (inactive) [Riise Stensland 2012]; L565P (inactive) [Riise Stensland 2012]; L892P (inactive) [Riise Stensland 2012]; L956R (inactive) [Riise Stensland 2012]; P197R (inactive) [Riise Stensland 2012]; P263L (inactive) [Riise Stensland 2012]; P379L (20-30% of wild type activity) [Riise Stensland 2012]; R202P (20-30% of wild type activity) [Riise Stensland 2012]; R229W (20-30% of wild type activity) [Riise Stensland 2012]; R916C (inactive) [Riise Stensland 2012]; R916H (inactive) [Riise Stensland 2012]; R950P (inactive) [Riise Stensland 2012]; S318L (more than 30% of wild type activity) [Riise Stensland 2012]; S453F (20-30% of wild type activity) [Riise Stensland 2012]; S453Y (inactive) [Riise Stensland 2012]; T745R (inactive) [Riise Stensland 2012]; V457E (more than 30% of wild type activity) [Riise Stensland 2012]; Y99H (inactive) [Riise Stensland 2012]; L809P (the mutation is associated with alpha-mannosidosis) [Paciotti 2017]; R750W (the mutation is associated with alpha-mannosidosis) [Paciotti 2017]
Subunits in Homo sapiens: hexamer (alpha3beta3, 3 * 62000 + 3 * 26000, SDS-PAGE, alpha-mannosidase A) [Cheng 1986]; oligomer (composed of equal amounts of 62, 58 and 26 kDa subunits) [Cheng 1986]; heterodimer (1 * 62000 + 1 * 26000, liver isoform A, SDS-PAGE) [Paciotti 2017]; heterotrimer (1 * 62000 + 1 * 58000 + 1 * 26000, liver isoform B, SDS-PAGE) [Paciotti 2017]
Molecular weight in Homo sapiens: 26000 Da (alpha3beta3, 3 * 62000 + 3 * 26000, SDS-PAGE, alpha-mannosidase A) [Cheng 1986]; 62000 Da (alpha3beta3, 3 * 62000 + 3 * 26000, SDS-PAGE, alpha-mannosidase A) [Cheng 1986]; 260000 Da (alpha-mannosidase B) [Cheng 1986]; 280000 Da (gel filtration, alpha-mannosidase A) [Cheng 1986]; 120000 Da (LAMAN 120 kDa precursor detected in wild type and mutant constructs. Western blot analysis) [Pittis 2007]; 260000 Da (liver isoform B, gel filtration) [Paciotti 2017]; 280000 Da (liver isoform A, gel filtration) [Paciotti 2017]
pH optimum in Homo sapiens: 6 [Porwoll 1999]; 4.5 [Liao 1996, Paciotti 2017]; 5.5-6 [Poenaru 1979]; 6-6.4 [Hultberg 1976]; 4-4.5 (enzyme from lysosomal fraction) [Orlacchio 2001]; 5.5-6 (enzyme from Golgi compartment) [Orlacchio 2001]; 7 (enzyme from endoplasmic reticulum) [Orlacchio 2001]; alpha-D-mannosidase exists in multiple forms and can be classified on the basis of their optimum pH, into three groups [Racanicchi 2008]; 4-4.5 (lysosomal or acid mannosidases. Neutral optimum pH for endoplasmic reticulum-associated mannosidases) [Racanicchi 2008]; 5.5-6 (Golgi compartment mannosidases. Neutral optimum pH for endoplasmic reticulum-associated mannosidases) [Racanicchi 2008]
pH range in Homo sapiens: 4.3-6 [Liao 1996]
pH stability in Homo sapiens: 7-7.5 (30-64% remaining activity) [Porwoll 1999]
Thermal stability in Homo sapiens: 60 °C (10-20% loss of activity for acid alpha-mannosidase, 60-80% inhibition for neutral alpha-mannosidases) [Hultberg 1976]
Crystal structure in Homo sapiens: structual 3D analysis [Pittis 2007]
Cloning in Homo sapiens: expression in Pichia pastoris [Liao 1996]; expression in CHO cells. The enzyme is secreted as an active homodimer of a 130000 Da precursor that is proteolyzed into two polypeptides of 55000 Da and 72000 Da during the subsequent purification of the enzyme [Berg 2001]
Purification in Homo sapiens: recombinant protein, to homogeneity [Liao 1996]; to homogeneity, chromatography steps [Cheng 1986]; FLAGtagged Man2C1 from cytosolic fraction of HEK-293 cells, analysed by silver staining [Suzuki 2006]; DEAE-cellulose column chromatography [Paciotti 2017]
Application in Homo sapiens: diagnostics (detection of enzymatic changes might relate to the pathogenesis of leukemia disease but also represent a potential peripheral diagnostic marker) [Racanicchi 2008]; medicine (determination of the activity of alpha-mannosidase, beta-mannosidase, beta-glucocerebrosidase, beta-galactosidase and beta-hexosaminidase in cerebrospinal fluid of patients suffering from dementia with Lewis bodies, Alzheimer's disease, fronto-temporal dementia and controls. alpha-Mannosidase activity shows a marked decrease across all the pathological groups as compared to controls) [Parnetti 2009]
Names used in Homo sapiens: alpha 1,2-mannosidase [Porwoll 1999]; acid alpha-mannosidase [Cheng 1986, Hultberg 1976]; alpha-mannosidase C [Hultberg 1976]; neutral alpha-mannosidase [Hultberg 1976]; alpha-D-mannosidase [Siriwardena 2005]; alpha-mannosidase [Suzuki 2006, Sivapriya 2007]; ER-mannosidase II [Suzuki 2006]; Man2C1 [Suzuki 2006]; Man2C1 alpha-mannosidase [Suzuki 2006]; neutral/cytosol mannosidase [Suzuki 2006]; alpha-mannosidase (acidic exoglycosidase, belonging to glycosylhydrolase family 38) [Pittis 2007]; Laman [Pittis 2007, Paciotti 2017, Lund 2018, Harmatz 2018]; lysosomal alpha-mannosidase [Pittis 2007, Paciotti 2017]; alpha-D-mannosidase (glycohydrolase) [Racanicchi 2008]; alpha-mann [Racanicchi 2008]; MAN2B1 [Riise Stensland 2012, Paciotti 2017]; Laman (recombinant enzyme) [Borgwardt 2013]; velmanase alfa commercial preparation [Lund 2018]; velmanase alfa (commercial preparation) [Harmatz 2018]
pH Optimum in Homo sapiens: 4.5 assay at [Sivapriya 2007]
Ki (mM) in Homo sapiens: 0.00035 1,6-dideoxy-1,6-episulfonyl-beta-D-mannose best inhibitor of alpha-mannosidase [Sivapriya 2007]; 0.000385 1,6-dideoxy-1,6-episulfinyl-beta-D-mannose [Sivapriya 2007]; 0.00138 1,6-dideoxy-1,6-epithio-beta-D-mannose [Sivapriya 2007]; 0.4 deoxymannojirimycin [Sivapriya 2007]

Protein in Rattus sp.: studied in [Grarg 1994, Tulsiani 1993, Moremen 1991, Bischoff 1990, Bonay 1991, Tulsiani 1988, Tulsiani 1985, Bischoff 1983, Tulsiani 1982, Opheim 1978a, Opheim 1978b, Tulsiani 1977, Shoup 1976, Ram 1978]
Natural substrates and products in Rattus sp.: 2 Man9GlcNAc + 3 H2O -> Man8GlcNAc + Man7GlcNAc + 3 alpha-D-mannopyranose (product: products from unbound fraction of cobalt-chelating Sepharose) [Grarg 1994]; Man9GlcNAc + 4 H2O -> Man5GlcNAc + 4 alpha-D-mannopyranose (product: end product for Tris-eluted isoform, representing the Man5-oligosaccharide chain of the dolichol pathway formed in the cytosolic compartment during biosynthesis of N-glycosylprotein glycans) [Grarg 1994]; GlcNAcMan5GlcNAc + H2O -> alpha-D-mannopyranose + ? (low activity) [Tulsiani 1993]; glycoprotein + H2O -> alpha-D-mannopyranose + ? [Tulsiani 1993]; Man-glycopeptide + H2O -> alpha-D-mannopyranose + ? (low activity) [Tulsiani 1993]; Man5-9GlcNAc + H2O -> alpha-D-mannopyranose + ? (low activity for Man5GlcNAc) [Tulsiani 1993]; GlcNAcMan5GlcNAc + H2O -> alpha-D-mannopyranose + ? [Moremen 1991]; alpha-D-Man-(1-2)-alpha-D-Man-(1-2)-alpha-D-Man-(1-3)-[alpha-D-Man-(1-2)-alpha-D-Man-(1-3)-[alpha-D-Man-(1-2)-alpha-D-Man-(1-6)]-alpha-D-Man-(1-6)]-beta-D-Man-(1-4)-beta-D-GlcNAc + 6 H2O -> 6 alpha-D-mannopyranose + alpha-D-Man-(1-6)-[alpha-D-Man-(1-3)]-beta-D-Man-(1-4)-beta-D-GlcNAc (product: end products) [Bonay 1991]; Man6GlcNAc + H2O -> alpha-D-mannopyranose + ? (ordered hydrolysis of alpha(1-2)-residues followed by hydrolysis of alpha(1-3)- and alpha(1-6)-linked residues) [Bonay 1991]; Manalpha(1-2)Manalpha(1-2)Manalpha(1-3)Manbeta(1-4)GlcNAc + H2O -> alpha-D-mannopyranose + ? [Tulsiani 1988]; Manalpha(1-2)Manalpha(1-3)Manbeta(1-4)GlcNAc + H2O -> alpha-D-mannopyranose + ? [Tulsiani 1988]; alpha-D-Man-(1-2)-alpha-D-Man-(1-2)-alpha-D-Man-(1-3)-[alpha-D-Man-(1-6)-[alpha-D-Man-(1-2)-alpha-D-Man-(1-3)]-alpha-D-Man-(1-6)]-beta-D-Man-(1-4)-beta-D-GlcNAc + H2O -> alpha-D-Man-(1-6)-[alpha-D-Man-(1-3)]-beta-D-Man-(1-4)-beta-D-GlcNAc + alpha-D-Man-(1-3)-[alpha-D-Man-(1-6)]-alpha-D-Man-(1-6)-beta-D-Man (cleaves asparagine-linked high mannose oligosaccharides to form the core Man3GlcNAc2) [Tulsiani 1985]; Man5GlcNAc + 2 H2O -> Man3GlcNAc + 2 alpha-D-mannopyranose [Tulsiani 1985]; Man5GlcNAc2 + 2 H2O -> Man3GlcNAc2 + 2 alpha-D-mannopyranose [Tulsiani 1985]; alpha-D-Man-(1-2)-alpha-D-Man-(1-2)-alpha-D-Man-(1-3)-[alpha-D-Man-(1-2)-alpha-D-Man-(1-3)-[alpha-D-Man-(1-2)-alpha-D-Man-(1-6)]-alpha-D-Man-(1-6)]-beta-D-Man-(1-4)-beta-D-GlcNAc + 6 H2O -> 6 alpha-D-mannopyranose + alpha-D-Man-(1-6)-[alpha-D-Man-(1-3)]-beta-D-Man-(1-4)-beta-D-GlcNAc [Bischoff 1983]; Man6GlcNAc + H2O -> alpha-D-mannopyranose + ? [Bischoff 1983]
Natural substrates and products in Rattus sp.: Man9-5GlcNAc + 4 H2O -> Man5-3GlcNAc + 4 alpha-D-mannopyranose (different product composition for alpha-mannosidases IA, IB and II) [Tulsiani 1982]; beta-glucuronidase peptide + H2O -> alpha-D-mannopyranose + ? [Opheim 1978a, Opheim 1978b]; GDP-mannosylpyranose + H2O -> alpha-D-mannopyranose + GDP [Opheim 1978a, Opheim 1978b]; glycopeptide + H2O -> alpha-D-mannopyranose + ? (from ovalbumin) [Opheim 1978a, Opheim 1978b]; mannan + H2O -> alpha-D-mannose + ? (from yeast) [Opheim 1978a]; mannopyranosyl-oligosaccharides + H2O -> alpha-D-mannopyranose + ? (from yeast mannan, hydrolysis of alpha-1,2- and alpha-1,3-linkages) [Opheim 1978a, Opheim 1978b]; ribonuclease B + H2O -> oligosaccharide + alpha-D-mannopyranose + ? [Opheim 1978a]; thyroglobulin + H2O -> alpha-D-mannopyranose + ? [Opheim 1978a]; thyroglobulin peptide A + H2O -> alpha-D-mannopyranose + ? [Opheim 1978a, Opheim 1978b]; glycopeptide + H2O -> alpha-D-mannopyranose + ? [Ram 1978]; mannopyranosyl-oligosaccharides + H2O -> alpha-D-mannopyranose + ? (from yeast mannan, a tetrasaccharide terminating in a mannopyranosyl residue linked to C-3 of its neighbour is not hydrolysed) [Ram 1978]
Substrates and products in Rattus sp.: p-nitrophenyl-alpha-D-mannopyranoside + H2O -> p-nitrophenol + alpha-D-mannopyranose (different affinities for two isoforms, unbound fraction and Tris-eluted fraction from cobalt-chelating Sepharose) [Grarg 1994]; p-nitrophenyl-alpha-D-mannopyranoside + H2O -> p-nitrophenol + alpha-D-mannopyranose [Tulsiani 1993, Moremen 1991, Tulsiani 1988, Opheim 1978a, Opheim 1978b, Tulsiani 1977, Shoup 1976, Ram 1978]; p-nitrophenyl-alpha-D-mannopyranoside + H2O -> p-nitrophenol + alpha-D-mannopyranose (very poor substrate) [Tulsiani 1985]; p-nitrophenyl-alpha-D-mannopyranoside + H2O -> p-nitrophenol + alpha-D-mannopyranose (responsible for the removal of mannose residues from asparagines-linked high-mannose type oligosaccharides prior to their entry into the Golgi) [Bischoff 1983]; p-nitrophenyl-alpha-D-mannopyranoside + H2O -> p-nitrophenol + alpha-D-mannopyranose (isoforms mannosidase IB and II) [Tulsiani 1982]; GDP-mannosylpyranose + H2O -> alpha-D-mannosylpyranose + GDP [Opheim 1978a, Opheim 1978b]; methyl-alpha-D-mannopyranoside + H2O -> alpha-D-mannopyranose + methanol [Opheim 1978a, Opheim 1978b]
Metals and ions in Rattus sp.: Co2+ (activation for Tris-eluted isoform from cobalt-chelating Sepharose) [Grarg 1994]; Co2+ (20% activation at 1 mM) [Bonay 1991]; Co2+ (slight activation for alpha-mannosidase II) [Tulsiani 1982]; Zn2+ (slight activation for alpha-mannosidase II) [Tulsiani 1982]; Co2+ (60% activation up to 2.5 mM) [Tulsiani 1977]; Zn2+ (30% activation up to 2.5 mM) [Tulsiani 1977]; Co2+ [Ram 1978]; Zn2+ [Ram 1978]
Activators (+) in Rattus sp.: 2-mercaptoethanol (slight activation up to 2.5 mM) [Tulsiani 1977]; ATP (25% activation at 1 mM) [Tulsiani 1977, Ram 1978]; bovine serum albumin (35% activation at 0.125 mg/ml) [Tulsiani 1977]; CMP (25% activation at 1 mM) [Tulsiani 1977, Ram 1978]; dithiothreitol (nearly 60% activation up to 2.5 mM) [Tulsiani 1977]; L-fucose (20% activation at 250 mM) [Tulsiani 1977, Ram 1978]; 2-mercaptoethanol [Ram 1978]; bovine serum albumin [Ram 1978]; dithiothreitol [Ram 1978]
Inhibitors (-) in Rattus sp.: swainsonine (inhibition of both Tris-eluted and unbound isoforms from cobalt-chelating Sepharose, unbound: Ki: 0.028 mM, Tris-eluted: Ki: 0.004 mM) [Grarg 1994]; alpha-D-mannopyranose (27% inhibition at 10 mM) [Tulsiani 1993]; D-mannosylamine (56% inhibition at 1 mM) [Tulsiani 1993]; Mannan (33% inhibition at 50 mM) [Tulsiani 1993]; methyl-alpha-D-glucoside (23% inhibition at 10 mM) [Tulsiani 1993]; methyl-alpha-D-mannopyranoside (41% inhibition at 10 mM) [Tulsiani 1993]; Cu2+ (strong inhibition at 1 mM) [Bonay 1991]; EDTA (strong inhibition at 1 mM) [Bonay 1991]; Fe2+ (slight inhibition at 1 mM) [Bonay 1991]; iodoacetamide (slight inhibition at 1 mM) [Bonay 1991]; p-chloromercuribenzenesulfonic acid (strong inhibition at 1 mM) [Bonay 1991, Tulsiani 1977, Ram 1978]; swainsonine (50% inhibition in the range of 0.3-0.6 mM) [Bonay 1991]; Zn2+ (strong inhibition at 1 mM) [Bonay 1991]; Co2+ (inhibition of alpha-mannosidases IA and IB) [Tulsiani 1982]; Cu2+ (inhibition of alpha-mannosidases IA, IB and II) [Tulsiani 1982]; EDTA (inhibitory for alpha-mannosidases IA and IB) [Tulsiani 1982]; methyl-alpha-D-mannopyranoside (slight inhibitory for alpha-mannosidases IA and IB) [Tulsiani 1982]; p-chloromercuribenzenesulfonic acid (different inhibition rates for alpha-mannosidases IA, IB and II) [Tulsiani 1982]; Tris (inhibitory for alpha-mannosidases IA and IB) [Tulsiani 1982]; Zn2+ (slight inhibition for alpha-mannosidase IA) [Tulsiani 1982]; alpha-D-mannopyranose (competitive inhibition, Ki: 85 mM) [Opheim 1978a, Opheim 1978b]; EDTA (addition of Zn2+ restores inhibitory effect) [Opheim 1978a, Opheim 1978b]; D-mannono-1,4-lactone (Ki: 23.8 mM) [Opheim 1978b]; alpha-D-mannopyranose (30% inhibition at 250 mM) [Tulsiani 1977, Ram 1978]; Cu2+ (potent inhibitor) [Tulsiani 1977, Ram 1978]; Fe2+ (potent inhibitor) [Tulsiani 1977, Ram 1978]; D-mannosylamine (competitive inhibition, Ki = 0.007 mM) [Shoup 1976]
Ki in Rattus sp.: 0.3-0.6 mM for swainsonine [Bonay 1991]; 23.8 mM for D-mannono- 1,4 -lactone [Opheim 1978b]

References:
[Porwoll 1999] Porwoll, S.; Fuchs, H.; Tauber, R. Characterization of a soluble class I alpha-mannosidase in human serum (1999), FEBS Lett., 449, 175-178.
[Liao 1996] Liao, Y.F.; Lal, A.; Moremen, K.W. Cloning, expression, purification, and characterization of the human broad specificity lysosomal acid alpha-mannosidase (1996), J. Biol. Chem., 271, 28348-28358.
[Grarg 1994] Grarg, T.; Saint-Pol, A.; Haeuw, J.F.; Alonso, C.; Wieruszeski, J.M.; Strecker, G.; Michalski, J.C. Soluble forms of alpha-D-mannosidases from rat liver. Separation and characterization of two enzymic forms with different substrate specificities (1994), Eur. J. Biochem., 223, 99-106.
[Tulsiani 1993] Tulsiani, D.R.P.; Skudlarek, M.D.; Nagdas, S.K.; Orgebin-Crist, M.C. Purification and characterization of rat epididymal-fluid alpha-D-mannosidase: similarities to sperm plasma-membrane alpha-D-mannosidase (1993), Biochem. J., 290, 427-436.
[Moremen 1991] Moremen, K.W.; Touster, O.; Robbins, P.W. Novel purification of the catalytic domain of golgi alpha-mannosidase II. Characterization and comparison with the intact enzyme (1991), J. Biol. Chem., 266, 16876-16885.
[Bischoff 1990] Bischoff, J.; Moremen, K.; Lodish, H.F. Isolation, characterization, and expression of cDNA encoding a rat liver endoplasmatic reticulum alpha-mannosidase (1990), J. Biol. Chem., 265, 17110-17117.
[Bonay 1991] Bonay, P.; Hughes, R.C. Purification and characterization of a novel broad-specificity (alpha1-2, alpha1-3 and alpha1-6) mannosidase from rat liver (1991), Eur. J. Biochem., 197, 229-238.
[Tulsiani 1988] Tulsiani, D.R.P.; Coleman, V.D.; Touster, O. Rat epididymal alpha-D-mannosidase: purification, carbohydrate composition, substrate specificity, and antibody production (1988), Arch. Biochem. Biophys., 267, 60-68.
[Cheng 1986] Cheng, S.H.; Malcolm, S.; Pemble, S.; Winchester, B. Purification and comparison of the structures of human liver acidic alpha-D-mannosidases A and B (1986), Biochem. J., 233, 65-72.
[Tulsiani 1985] Tulsiani, D.R.P.; Touster, O. Characterization of a novel alpha-D-mannosidase from rat brain microsomes (1985), J. Biol. Chem., 260, 13081-13087.
[Bischoff 1983] Bischoff, J.; Kornfeld, R. Evidence for an alpha-mannosidase in endoplasmatic reticulum of rat liver (1983), J. Biol. Chem., 258, 7907-7910.
[Tulsiani 1982] Tulsiani, D.R.P.; Hubbard, S.C.; Robbins, P.W.; Touster, O. alpha-D-Mannosidases of rat liver Golgi membranes. Mannosidase II is the GlcNAcMAN5-cleaving enzyme in glycoprotein biosynthesis and mannosidases Ia and IB are the enzymes converting Man9 precursors to Man5 intermediates (1982), J. Biol. Chem., 257, 3660-3668.
[Poenaru 1979] Poenaru, L.; Dreyfus, J.C. alpha-Mannosidase in human red cells (1979), Biochim. Biophys. Acta, 566, 67-71.
[Hirani 1979] Hirani, S.; Winchester, B. The multiple forms of alpha-D-mannosidase in human plasma (1979), Biochem. J., 179, 583-592.
[Opheim 1978a] Opheim, D.J.; Touster, O. Lysosomal alpha-D-mannosidase of rat liver. Purification and comparison with the golgi and cytosolic alpha-D-mannosidases (1978), J. Biol. Chem., 253, 1017-1023.
[Opheim 1978b] Opheim, D.J.; Touster, O. alpha-D-Mannosidase from rat liver lysosomes (1978), Methods Enzymol., 50, 494-500.
[Tulsiani 1977] Tulsiani, D.R.P.; Opheim, D.J.; Touster, O. Purification and characterization of alpha-D-mannosidase from rat liver golgi membranes (1977), J. Biol. Chem., 252, 3227-3233.
[Hultberg 1976] Hultberg, B.; Masson, P.K.; Sjöbald, S. Neutral alpha-mannosidase activity in human serum (1976), Biochim. Biophys. Acta, 445, 398-405.
[Shoup 1976] Shoup, V.A.; Touster, O. Purification and characterization of the alpha-D-mannosidase of rat liver cytosol (1976), J. Biol. Chem., 251, 3845-3852.
[Ram 1978] Ram, D.; Tulsiani, P.; Touster, O. alpha-D-Mannosidase from golgi membranes of rat liver (1978), Methods Enzymol., 50, 500-505.
[Orlacchio 2001] Orlacchio, A.; Bernardi, G.; Orlacchio, A.; Emiliani, C. alpha-D-Mannosidase properties in serum of patients with amyotrophic lateral sclerosis (2001), J. Neurol., 248, 1090-1092.
[Berg 2001] Berg, T.; King, B.; Meikle, P.J.; Nilssen, O.; Tollersrud, O.K.; Hopwood, J.J. Purification and characterization of recombinant human lysosomal alpha-mannosidase (2001), Mol. Genet. Metab., 73, 18-29.
[Siriwardena 2005] Siriwardena, A.; Strachan, H.; El-Daher, S.; Way, G.; Winchester, B.; Glushka, J.; Moremen, K.; Boons, G. Potent and selective inhibition of class II alpha-D-mannosidase activity by a bicyclic sulfonium salt (2005), ChemBioChem, 6, 845-848.
[Fiaux 2005] Fiaux, H.; Popowycz, F.; Favre, S.; Schuetz, C.; Vogel, P.; Gerber-Lemaire, S.; Juillerat-Jeanneret, L. Functionalized pyrrolidines inhibit alpha-mannosidase activity and growth of human glioblastoma and melanoma cells (2005), J. Med. Chem., 48, 4237-4246.
[Suzuki 2006] Suzuki, T.; Hara, I.; Nakano, M.; Shigeta, M.; Nakagawa, T.; Kondo, A.; Funakoshi, Y.; Taniguchi, N. Man2C1, an alpha-mannosidase, is involved in the trimming of free oligosaccharides in the cytosol (2006), Biochem. J., 400, 33-41.
[Sivapriya 2007] Sivapriya, K.; Hariharaputran, S.; Suhas, V.L.; Chandra, N.; Chandrasekaran, S. Conformationally locked thiosugars as potent alpha-mannosidase inhibitors: synthesis, biochemical and docking studies (2007), Bioorg. Med. Chem., 15, 5659-5665.
[Pittis 2007] Pittis, M.G.; Montalvo, A.L.; Heikinheimo, P.; Sbaragli, M.; Balducci, C.; Persichetti, E.; Van Maldergem, L.; Filocamo, M.; Bembi, B.; Beccari, T. Funtional characterization of four novel MAN2B1 mutations causing juvenile onset alpha-mannosidosis (2007), Clin. Chim. Acta, 375, 136-139.
[Racanicchi 2008] Racanicchi, L.; Montanucci, P.; Basta, G.P.; Pensato, A.; Conti, V.; Calafiore, R. Effect of all trans retinoic acid on lysosomal alpha-D-mannosidase activity in Hl-60 cell: correlation with Hl-60 cells differentiation (2008), Mol. Cell. Biochem., 308, 17-24.
[Fiaux 2008] Fiaux, H.; Kuntz, D.A.; Hoffman, D.; Janzer, R.C.; Gerber-Lemaire, S.; Rose, D.R.; Juillerat-Jeanneret, L. Functionalized pyrrolidine inhibitors of human type II alpha-mannosidases as anti-cancer agents: optimizing the fit to the active site (2008), Bioorg. Med. Chem., 16, 7337-7346.
[Parnetti 2009] Parnetti, L.; Balducci, C.; Pierguidi, L.; De Carlo, C.; Peducci, M.; DAmore, C.; Padiglioni, C.; Mastrocola, S.; Persichetti, E.; Paciotti, S.; Bellomo, G.; Tambasco, N.; Rossi, A.; Beccari, T.; Calabresi, P. Cerebrospinal fluid beta-glucocerebrosidase activity is reduced in dementia with Lewy Bodies (2009), Neurobiol. Dis., 34, 484-486.
[Riise Stensland 2012] Riise Stensland, H.; Klenow, H.; Nguyen, L.; Hansen, G.; Malm, D.; Nilssen, Ã. Identification of 83 novel alpha-mannosidosis-associated sequence variants: Functional analysis of MAN2B1 missense mutations (2012), Hum. Mutat., 33, 511-520.
[Borgwardt 2013] Borgwardt, L.; Dali, C.I.; Fogh, J.; Mansson, J.E.; Olsen, K.J.; Beck, H.C.; Nielsen, K.G.; Nielsen, L.H.; Olsen, S.O.; Riise Stensland, H.M.; Nilssen, O.; Wibrand, F.; Thuesen, A.M.; Pearl, T.; Haugsted, U.; Saftig, P.; Blanz, J.; Jones, S.A.; Tylki-Szymanska, A.; Guffon-Fouiloux, N.; Beck, M.; Lund, A.M. Enzyme replacement therapy for alpha-mannosidosis: 12 months follow-up of a single centre, randomised, multiple dose study (2013), J. Inherit. Metab. Dis., 36, 1015-1024.
[Paciotti 2017] Paciotti, S.; Codini, M.; Tasegian, A.; Ceccarini, M.R.; Cataldi, S.; Arcuri, C.; Fioretti, B.; Albi, E.; Beccari, T. Lysosomal alpha-mannosidase and alpha-mannosidosis (2017), Front. Biosci., 22, 157-167 .
[Lund 2018] Lund, A.M.; Borgwardt, L.; Cattaneo, F.; Ardigo, D.; Geraci, S.; Gil-Campos, M.; De Meirleir, L.; Laroche, C.; Dolhem, P.; Cole, D.; Tylki-Szymanska, A.; Lopez-Rodriguez, M.; Guillen-Navarro, E.; Dali, C.I.; Heron, B.; Fogh, J.; Muschol, N.; Phillips, D.; Van den Hout, J.M.H.; Jones, S.A.; Amraoui, Y. Comprehensive long-term efficacy and safety of recombinant human alpha-mannosidase (velmanase alfa) treatment in patients with alpha-mannosidosis (2018), J. Inherit. Metab. Dis., 41, 1225-1233 .
[Harmatz 2018] Harmatz, P.; Cattaneo, F.; Ardigo, D.; Geraci, S.; Hennermann, J.B.; Guffon, N.; Lund, A.; Hendriksz, C.J.; Borgwardt, L. Enzyme replacement therapy with velmanase alfa (human recombinant alpha-mannosidase) Novel global treatment response model and outcomes in patients with alpha-mannosidosis (2018), Mol. Genet. Metab., 124, 152-160 .